HTT
Organism: Homo sapiens
Identifier: P42858
Protein name: Huntingtin

Regulation collected from pathway and interaction resources:
1. AKT1 (RAC-alpha serine/threonine-protein kinase) acts on HTT [HINT, HPRD, HPRD-phos, InnateDB, PhosphoPoint, PhosphoSite, SIGNOR, iPTMnet, phosphoELM; PMID 15843398, 12062094, 18088087, 19413330, 19651622, 20166139, 14725621, 16452687, 18615096, 18772195, 24619418, 24841383, 30768638, 32547392, 32978366]
2. IKBKB (Inhibitor of nuclear factor kappa-B kinase subunit beta) acts on HTT [PhosphoSite, Sparser; PMID 19710014, 20064390, 21623356, 23297360, 24334607, 24505464, 25464275, 26106822, 28698602, 30185623, 30538129, 32757223, 32805086, 33256402, 32560122]
3. HAP1 (Huntingtin-associated protein 1) acts on HTT [BioGRID, HINT, HPRD, IntAct, Lit-BM-17, SPIKE; PMID 9668110, 7477378, 9454836, 10974549, 9599014, 18192679, 15383276, 16713569]
4. CDK5 (Cyclin-dependent kinase 5) activates HTT [HPRD, PhosphoSite, SIGNOR, SPIKE, Wang, dbPTM, iPTMnet; PMID 15911879, 16782707, 25799558, 32668197, 17611284, 18691976, 19413330]
5. GAPDH (Glyceraldehyde-3-phosphate dehydrogenase) acts on HTT [HPRD, IntAct, Lit-BM-17, SPIKE; PMID 8612237, 17500595, 32814053, 16492755, 16713569]
6. TP53 (Cellular tumor antigen p53) activates HTT [HINT, HPRD, IntAct, SPIKE, Wang; PMID 10823891, 32814053, 18431400, 16713569]
7. CBS (Cystathionine beta-synthase) acts on HTT [HPRD, SPIKE; PMID 10434301, 9466992, 16713569]
8. NCOR1 (Nuclear receptor corepressor 1) acts on HTT [HPRD, Lit-BM-17, SPIKE; PMID 10441327, 17500595, 16713569]
9. SGK1 (Serine/threonine-protein kinase Sgk1) inhibits HTT [HPRD, PhosphoPoint, PhosphoSite, SIGNOR, iPTMnet, phosphoELM; PMID 12062094, 14725621, 15843398]
10. SGK2 (Serine/threonine-protein kinase Sgk2) acts on HTT [HPRD, PhosphoPoint, PhosphoSite, phosphoELM; PMID 12062094, 14725621, 15843398]
11. SGK3 (Serine/threonine-protein kinase Sgk3) acts on HTT [HPRD, PhosphoPoint, PhosphoSite, phosphoELM; PMID 12062094, 14725621, 15843398]
12. GRB2 (Growth factor receptor-bound protein 2) acts on HTT [HPRD, NetPath, SPIKE, Wang; PMID 9079622, 16713569]
13. HSPA8 (Heat shock cognate 71 kDa protein) acts on HTT [BioGRID, HINT, IntAct, REACH; PMID 20026656, 32814053]
14. MAP3K10 (Mitogen-activated protein kinase kinase kinase 10) acts on HTT [HPRD, PhosphoPoint, SPIKE; PMID 10801775, 16713569]
15. MAP4K2 (Mitogen-activated protein kinase kinase kinase kinase 2) acts on HTT [PhosphoSite; PMID 28334491, 29162692]
16. PDK2 ([Pyruvate dehydrogenase (acetyl-transferring)] kinase isozyme 2, mitochondrial) acts on HTT [HPRD, IntAct, PhosphoPoint, SPIKE; PMID 16169070, 32814053]
17. RASA1 (Ras GTPase-activating protein 1) acts on HTT [CancerCellMap, Cui2007, HINT, HPRD, NetPath, SPIKE, Wang; PMID 9079622, 16713569]
18. EGFR (Epidermal growth factor receptor) acts on HTT [CancerCellMap, HPRD, NetPath, PhosphoPoint, SPIKE, Wang; PMID 9079622]
19. PRKACA (cAMP-dependent protein kinase catalytic subunit alpha) inhibits HTT [SIGNOR; PMID 35908190]
20. TBK1 (Serine/threonine-protein kinase TBK1) activates HTT [PhosphoSite, SIGNOR, iPTMnet; PMID 32757223]
21. Signalling regulators without a cited paper, each activates HTT: CASP2, PAK1 [Wang]
22. Signalling regulators without a cited paper, each acts on HTT: CSNK2A1, IKBKE, MAP4K4, TNIK [PhosphoSite]; EIF2AK2 [PhosphoPoint]; PDK1 [HPRD, PhosphoSite, phosphoELM]
23. TP53 (Cellular tumor antigen p53) induces transcription of HTT [DoRothEA-reviews, ExTRI, GEREDB, NTNU.Curated, PAZAR, ReMap, RegNetwork, TRED, DoRothEA confidence A; PMID 15996546, 16278683, 16978870, 22399227]
24. SP1 (Transcription factor Sp1) induces transcription of HTT [ExTRI, JASPAR, TRRUST, DoRothEA confidence A; PMID 20018729, 22399227]
25. AR (Androgen receptor) regulates transcription of HTT [HTRIdb; PMID 20610535]
26. CREB1 (Cyclic AMP-responsive element-binding protein 1) induces transcription of HTT [ExTRI, NTNU.Curated; PMID 22399227]
27. REST (RE1-silencing transcription factor) represses transcription of HTT [ExTRI, NTNU.Curated; PMID 22399227]
28. TFAP2A (Transcription factor AP-2-alpha) induces transcription of HTT [RegNetwork, TRED, TRRUST, DoRothEA confidence A; PMID 11483245]
29. YY1 (Transcriptional repressor protein YY1) induces transcription of HTT [ExTRI, NTNU.Curated; PMID 22399227]
30. ZNF395 (Zinc finger protein 395) induces transcription of HTT [ExTRI, NTNU.Curated; PMID 14625278]
31. Small molecules without a cited paper, each acts on HTT: 11296583, 30323, 3081361, 4212, 42890, 457193, 9444 [CancerDrugsDB]
32. Phosphorylation at Thr3 by MAP4K4 [PhosphoSite]; MAP4K2 [PhosphoSite]; IKBKB [PhosphoSite]; TNIK [PhosphoSite]
33. Phosphorylation at Ser13 by TBK1 [PhosphoSite, SIGNOR; PMID 32757223]; IKBKB [PhosphoSite, Sparser; PMID 32560122]; CSNK2A1 [PhosphoSite]; IKBKE [PhosphoSite]; MAP4K4 [PhosphoSite]; TNIK [PhosphoSite]
34. Phosphorylation at Ser16 by IKBKB [PhosphoSite, Sparser; PMID 32560122]; TBK1 [PhosphoSite]; CSNK2A1 [PhosphoSite]
35. Phosphorylation at Ser419 by SGK1 [HPRD, PhosphoSite, SIGNOR, phosphoELM; PMID 14725621]; AKT1 [HPRD, KEA, PhosphoSite, SIGNOR, phosphoELM; PMID 12062094]; PDK1 [HPRD, PhosphoSite, phosphoELM]; SGK2 [HPRD, PhosphoSite, phosphoELM]; SGK3 [HPRD, PhosphoSite, phosphoELM]
36. Phosphorylation at Ser432 by CDK5 [PhosphoSite]
37. Phosphorylation at Ser1179 by CDK5 [HPRD, PhosphoSite, SIGNOR, dbPTM; PMID 17611284, 18691976]
38. Phosphorylation at Ser1199 by CDK5 [HPRD, PhosphoSite, SIGNOR, dbPTM; PMID 17611284, 18691976, 19413330]
39. Phosphorylation at Ser2548 by PRKACA [SIGNOR; PMID 35908190]
40. Binding partners, no direction known: AP2A2 [HPRD, SPIKE; PMID 9700202, 16713569]; BECN1 [HINT, IntAct; PMID 28445460, 32814053]; CEP126 [HPRD, Lit-BM-17, SPIKE; PMID 15383276, 17145710]; CHD3 [HPRD, Lit-BM-17, SPIKE; PMID 15383276, 16713569]; CREB1 [HINT, SPIKE; PMID 18160048, 16713569]; CRMP1 [HPRD, IntAct, Lit-BM-17, SPIKE; PMID 15383276, 32814053, 16713569]; CTBP1 [HPRD, SPIKE; PMID 11739372, 16713569]; CTNNB1 [IntAct, Lit-BM-17; PMID 17500595, 32814053, 20531388]; DLG4 [HPRD, KEGG, SPIKE; PMID 11319238, 16713569]; DNALI1 [IntAct, Lit-BM-17, SPIKE; PMID 15383276, 17500595, 32814053, 16713569]; DYNC1H1 [HINT, IntAct, Lit-BM-17; PMID 17548833, 17500595, 32814053]; ECH1 [Lit-BM-17, SPIKE; PMID 15383276, 16713569]; ELP1 [HPRD, InnateDB, Lit-BM-17, SPIKE; PMID 15383276, 16713569]; ERCC6L [IntAct, Lit-BM-17; PMID 23275563, 32814053]; EVL [IntAct, Lit-BM-17; PMID 23275563, 32814053]; F8A1 [BioGRID, HINT, HPRD, IntAct; PMID 11035034, 29466333, 33909994, 33961781, 34880419, 37390814, 32814053]; FEZ1 [HPRD, IntAct, Lit-BM-17, SPIKE; PMID 15383276, 17500595, 16713569]; FICD [HINT, HPRD; PMID 9700202]; FTL [IntAct, Lit-BM-17; PMID 23275563, 32814053]; GAB2 [Cui2007, Wang]; GIT1 [HPRD, IntAct, Lit-BM-17, SPIKE; PMID 15383276, 16713569]; GOLPH3L [IntAct, Lit-BM-17; PMID 23275563, 32814053]; GPRASP2 [HPRD, IntAct, SPIKE; PMID 15383276, 32814053, 16713569]; H2AP [HINT, HPRD, IntAct; PMID 9700202, 23275563, 32814053]; H3C3 [IntAct, Lit-BM-17; PMID 23275563, 32814053]; HTT [BioGRID, DIP, HINT, IntAct, Lit-BM-17; PMID 15225551, 19487684, 25848931, 22119730, 22854022, 25861763, 30808748, 23275563, 25311206]; HYPK [HINT, HPRD, IntAct, Lit-BM-17; PMID 9700202, 17500595, 32814053, 23272104]; MAGEA3 [HINT, SPIKE; PMID 9700202, 16713569]; MBD4 [IntAct, Lit-BM-17; PMID 23275563, 32814053]; MED31 [HPRD, IntAct, Lit-BM-17, SPIKE; PMID 15383276, 32814053, 16713569]
41. Binding partners, no direction known: MRFAP1L1 [IntAct, Lit-BM-17; PMID 23275563, 32814053]; MTSS1 [HPRD, SPIKE; PMID 15383276, 16713569]; NUP58 [IntAct, Lit-BM-17; PMID 17500595, 23275563, 32814053]; OPTN [HINT, HPRD, IntAct, Lit-BM-17, SPIKE; PMID 11137014, 9700202, 17500595, 23275563, 32814053, 16713569]; PACSIN1 [DOMINO, HINT, HPRD, Lit-BM-17, SPIKE; PMID 12354780, 17161366, 17500595, 16713569]; PFN2 [HPRD, IntAct, Lit-BM-17, SPIKE; PMID 15383276, 32814053, 16713569]; PIAS1 [HINT, IntAct; PMID 34951052, 23275563, 32814053]; PIAS2 [Cui2007, Wang]; PIAS4 [HPRD, IntAct, Lit-BM-17, SPIKE; PMID 15383276, 32814053, 16713569]; PRMT2 [IntAct, Lit-BM-17; PMID 17500595, 26186194]; PRPF40A [DOMINO, HINT, HPRD, IntAct, Lit-BM-17, SPIKE; PMID 17161366, 9700202, 15383276, 17500595, 17145710]; REST [HPRD, KEGG, SPIKE; PMID 12881722, 16713569]; RNF20 [IntAct, Lit-BM-17; PMID 17500595, 23275563, 32814053]; SAP30 [HINT, HPRD, SPIKE; PMID 10441327, 16713569]; SETD2 [HINT, HPRD, Lit-BM-17; PMID 24412394, 9700202, 17500595]; SH3GL3 [DOMINO, HINT, HPRD, IntAct, Lit-BM-17, SPIKE; PMID 16115810, 17161366, 9809064, 15383276, 16713569]; SIN3A [HINT, HPRD, IntAct, SPIKE; PMID 10823891, 32814053, 17145710]; SP1 [HINT, HPRD, Lit-BM-17, SPIKE; PMID 11839795, 11988536, 16713569]; SQSTM1 [HINT, IntAct; PMID 20417604, 25686248, 26637326]; SYMPK [HPRD, SPIKE; PMID 9700202, 16713569]; TAF4 [HPRD, Lit-BM-17, SPIKE; PMID 11988536, 16713569]; TBP [HPRD, SPIKE; PMID 10410676, 16713569]; TCERG1 [BioGRID, HINT, HPRD, Lit-BM-17, SPIKE; PMID 11172033, 15383276, 17500595, 16713569]; TGM2 [HPRD, SPIKE; PMID 11442349, 16713569]; TPR [HPRD, SPIKE; PMID 15654337]; TRIP10 [HPRD, Lit-BM-17, SPIKE; PMID 12604778, 16713569]; UBAC1 [IntAct, Lit-BM-17; PMID 17500595, 23275563, 32814053]; UTP14A [HPRD, IntAct, SPIKE; PMID 15383276, 32814053, 16713569]; VCP [HINT, IntAct; PMID 20126661, 23652004, 30069866, 32814053]; XRCC6 [HPRD, IntAct, Lit-BM-17, SPIKE; PMID 15383276, 32814053, 16713569]
42. Binding partners, no direction known: ZDHHC17 [HINT, HPRD, IntAct, Lit-BM-17, SPIKE; PMID 12393793, 15603740, 9700202, 23275563, 24705354, 32814053, 16713569]; ZFYVE19 [IntAct, Lit-BM-17; PMID 17500595, 23275563, 32814053]; ZMAT2 [IntAct, Lit-BM-17; PMID 23275563, 32814053]; ZNF655 [IntAct, Lit-BM-17; PMID 17500595, 23275563, 32814053]

Intercellular roles and location: intracellular, transmembrane
NetPath pathways: Epidermal growth factor receptor (EGFR)